Ortholog: uncharacterized protein
KEGG ortholog K07586
Symbol: ygaC

Functional classification
- KEGG Orthology (KO) > Not Included in Pathway or Brite > Poorly characterized > Function unknown

Genes in model organisms
- Bacillus subtilis subsp. subtilis 168: ygaC

Cross-references
- COG: COG3557
